Curated chemical-gene interactions, Comparative Toxicogenomics Database (part 5 of 37)
Organism: Homo sapiens

- SSX2IP, ST18, ST3GAL6, ST6GAL2, ST6GALNAC5, ST8SIA1, ST8SIA2, STAG1, STAG2, STAG3L4, STAMBPL1, STAT5B, STAU2, STC1, STEEP1, STK3, STK32A, STK38, STMN4, STON1, STOX1, STPG1, STRADA, STRIP2, STRN3, STX17, STXBP3, STXBP4, STXBP5, STXBP6, STYXL1, SUCLG2, SULF1, SUMO4, SUPT3H, SVBP, SYCE2, SYDE1, SYF2, SYNC, SYNE2, SYNRG, SYT11, SYT17, SYT4, SYTL2, SYTL5, TAB2, TAC1, TADA1, TAF1, TAF1A, TAF1B, TAF1D, TAF7, TAF9B, TAGLN3, TAOK1, TARDBP, TARS1, TASOR, TATDN1, TBC1D15, TBC1D24, TBC1D30, TBC1D32, TBL1XR1, FYRD1, TCAIM, TCEAL1, TCEAL8, TCERG1, TCF3, TCF4, TCF7L2, TCIM, TDG, TDP1, TDRD3, TDRKH, TEAD1, TEAD2, TEF, TEK, TEKT2, TENT2, TERF2, TESMIN, TET1, TET2, TFAP2B, TFDP2, TFPI, TFRC, TGDS, TGFBR1, TGFBR3, TGIF1, TGIF2, THADA, THAP1, THAP12, THAP3, THAP9, THNSL1, THOC2, THUMPD1, TIA1, TIGD1, TIGD2, TIGD4, TIMELESS, TINF2, TK2, TKFC, TKTL1, TLCD3A, TLCD5, TLE1, TLE4, TLE5, TLK2, TLNRD1, TLR4, TLR5, TM2D3, TM4SF1, TM4SF18, TM6SF1, TM9SF3, TMCC1, TMCO6, TMED1, TMEFF1, TMEM101, TMEM106B, TMEM11, TMEM117, TMEM128, TMEM134, TMEM161B, TMEM167B, TMEM170A, TMEM178A, TMEM18, TMEM216, TMEM219, TMEM231, TMEM242, TMEM256 (PMID 23179753)
- TMEM267, TMEM31, TMEM33, TMEM39A, TMEM42, TMEM44, TMEM45A, TMEM68, TMEM74, TMEM87A, TMEM88, TMEM97, TMF1, TMLHE, TMPO, TMSB15A, TMSB15B, TMTC1, TMTC4, TMX3, TNFAIP8, TNFRSF11B, TNFRSF25, TNFSF13B, TNKS, TNNI3K, TNPO1, TNRC6A, TNRC6B, TNRC6C, TOB2, TOMM20, TOMM70, TOP2B, TOP6BL, TOPORS, TOX, TOX3, TOX4, TPBG, TPCN2, TPD52, TPGS2, TPR, TPT1-AS1, TRA2A, TRAF3IP2-AS1, TRAF4, TRANK1, TRAPPC11, TRAPPC6B, TRERF1, TRH, TRIB1, TRIB2, TRIM13, TRIM16L, TRIM22, TRIM23, TRIM24, TRIM27, TRIM28, TRIM33, TRIM5, TRIM73, TRIP12, TRIQK, TRIT1, TRMO, TRMT11, TRMT13, TRMT5, TRO, TROAP, TRPC1, TRPM3, TSC22D1, TSPAN11, TSPAN12, TSPAN18, TSPOAP1, TTC14, TTC17, TTC19, TTC23, TTC27, TTC28-AS1, TTC3, TTC32, TTC39B, TTC9C, TTK, TTLL1, TTLL5, TTYH1, TUBB, TUBG2, TUBGCP4, TUT4, TXNIP, TXNRD3, TYSND1, TYW5, U2SURP, UBA2, UBA6, UBE2D3, UBE2H, UBE2J1, UBE2K, UBE2L3, UBE2QL1, UBE2R2, UBE2V2, UBE2W, UBE3D, UBN2, UBP1, UBQLNL, UBXN4, UBXN7, UFL1, UFM1, UFSP2, UGCG, UGDH, UGT2B28, UHRF2, UIMC1, ULK2, UMPS, UNC119, UNC5D, UNG, UNK, UNKL, UPF3B, UPK1B, UQCC1, UQCC2, UQCC6, UQCRC2, URI1, USE1, USF3, USO1, USP11, USP12, USP13, USP16 (PMID 23179753)
- USP21, USP24, USP27X, USP3, USP33, USP34, USP37, USP4, USP42, USP46, USP47, USP49, USP51, USP9X, USPL1, UTP25, UXT, VAMP1, VAMP4, VANGL2, VAPA, VASH1, VAT1L, VCAM1, VCPIP1, VEPH1, VEZF1, VGLL3, VIRMA, VMA22, VPS13C, VPS13D, VPS35L, VPS52, VPS72, VSNL1, VTI1B, VWA5A, VWF, VXN, WAC, WARS2, WASF3, WASH3P, WBP4, WDFY1, WDFY3-AS2, WDHD1, WDR11, WDR13, WDR27, WDR33, WDR36, WDR41, WDR48, WDR54, WDR70, WDR75, WDR86, WFIKKN1, WIPF1, WIPF2, WNK3, WNT5B, WRN, WSB1, WSB2, WSCD1, WTAP, XIAP, XPO1, XPO4, XPO7, XRCC5, XRN1, XYLT1, YARS2, YBEY, YEATS4, YIPF5, YIPF6, YLPM1, YME1L1, YOD1, YPEL1, YPEL2, YPEL5, YTHDC1, YWHAE, YY1, ZBBX, ZBED5, ZBED6, ZBTB11, ZBTB14, ZBTB16, ZBTB20, ZBTB21, ZBTB22, ZBTB26, ZBTB3, ZBTB33, ZBTB41, ZBTB44, ZBTB6, ZBTB8A, ZC2HC1A, ZC3H11A, ZC3H12C, ZC3H13, ZC3H14, ZC3H6, ZCCHC10, ZCCHC18, ZCCHC3, ZCCHC7, ZCCHC8, ZCRB1, ZDHHC17, ZEB1, ZEB1-AS1, ZEB2, ZFAND1, ZFAND2A, ZFAS1, ZFHX3, ZFHX4, ZFP1, ZFP14, ZFP2, ZFP30, ZFP37, ZFP62, ZFP82, ZFP90, ZFR, ZFX, ZFYVE16, ZGRF1, ZHX2, ZIC2, ZIC3, ZKSCAN3, ZMAT1, ZMYM1, ZMYM2, ZMYM3, ZMYM4, ZMYND11, ZMYND8 (PMID 23179753)
- ZNF114, ZNF12, ZBTB35, ZNF136, ZNF138, ZNF140, ZNF141, ZNF143, ZNF146, ZNF148, ZNF16, ZNF160, ZNF175, ZNF177, ZNF18, ZNF182, ZNF189, ZNF202, ZNF207, ZNF214, ZNF219, ZNF22, ZNF223, ZNF226, ZNF25, ZNF253, ZNF254, ZNF260, ZNF266, ZNF268, ZNF273, ZNF280A, ZNF280B, ZNF280C, ZNF280D, ZNF281, ZNF286A, ZNF287, ZNF292, ZNF3, ZNF302, ZNF322, ZNF329, NOAZFP, ZNF334, ZNF34, ZNF341, ZNF345, ZNF346, ZNF35, ZNF362, ZNF382, ZNF383, ZNF385B, ZNF385D, ZNF391, ZNF395, ZNF397, ZNF415, ZNF418, ZNF419, ZNF423, ZNF428, ZNF43, ZNF432, ZNF436, ZNF436-AS1, ZNF44, ZNF441, ZNF449, ZNF451, ZNF462, ZNF467, ZNF483, ZNF496, ZNF500, ZNF503, ZNF503-AS2, ZNF506, ZNF507, ZNF510, ZNF512, ZNF513, ZNF518A, ZNF518B, ZNF519, ZNF521, ZNF529, ZNF548, ZNF555, ZNF559, ZNF561, ZNF564, ZNF566, ZNF567, ZNF568, ZNF569, ZNF573, ZNF585A, ZNF587, ZNF606, ZNF608, ZNF610, ZNF614, ZNF616, ZNF621, ZNF624, ZNF627, ZNF630, ZNF638, ZNF639, ZNF641, ZNF644, ZNF652, ZNF654, ZNF655, ZNF660, ZNF665, ZNF675, ZNF677, ZNF678, ZNF689, ZNF7, ZNF700, ZNF704, ZNF708, ZNF710, ZNF711, ZNF738, ZNF74, ZNF740, ZNF750, ZNF763, ZNF766, ZNF768, ZNF770, ZNF776, ZNF784, ZNF785, ZNF805, ZNF814, ZNF826P, ZNF827, ZNF830, ZNF836, ZNF84, ZNF846, ZNF85, ZNF853, ZNF862 (PMID 23179753)
- ZNF875, ZNF880, ZNF91, ZNF92, ZNF93, ZPLD1, ZPR1, ZRANB1, ZRANB3, ZSCAN12, ZSCAN18, ZSCAN20, ZSCAN26, ZSCAN30, ZSCAN31, ZSCAN32, ZSCAN9, ZUP1, ZXDB, ZXDC, ZYG11B, ZZZ3 (PMID 23179753)
- A1BG, A1CF, A2M, AACS, AADAC, ABCA6, ABCB10, ABCC6, ABCG5, ABCG8, ABHD14B, ABHD16A, ABRACL, ACADL, ACADVL, ACAT1, ACCS, ACIN1, ACMSD, ACOT12, ACOT9, ACOX3, ACP5, ACSM5, ACSS2, ACTN4, ACTR1B, ACTR3C, ACTRT3, ACY3, ADAM19, ADAP1, ADCK1, ADGRD1, ADGRE5, ADH1A, ADH1B, ADH1C, ADH4, ADH6, ADTRP, AEBP1, AFM, AGXT, AGXT2, AHNAK, AHNAK2, AHSG, AKR1B10, AKT1, AKT1S1, ALDH16A1, ALDH1B1, ALDH1L1, ALDH4A1, ALDH8A1, ALDOB, ALG12, ALG14, ALYREF, AMBP, AMOTL2, AMPD3, ANAPC15, ANG, ANGPTL8, ANKRD65, ANXA10, ANXA13, ANXA9, AP1G2, AP4M1, AP5S1, APBA1, APOBEC3G, APOE, APOF, APOH, APOL1, APOL3, APOL6, ARFGAP2, ARG1, ARHGDIB, ARHGEF16, ARHGEF37, ARID3A, ARMH3, ARRDC2, ARSD, ARSJ, ARSL, ART4, ASGR2, ASPN, ASPSCR1, ATOH8, ATP6V1E2, ATRN, ATXN7L3, AVPR1B, B3GALT4, B3GLCT, B3GNT9, BAIAP2L2, BATF, BATF2, BAX, BCL3, BCL7C, BDH1, BGN, BICC1, BLOC1S1, BMF, BMP1, BOK, BORCS7, BRD2, BRD3, BRD9, BTBD6, BTG2, C19orf33, C1orf198, C1QTNF3, C1R, C2, C3, C3P1, C4BPB, C5orf46, C6, C8A, C8B, C8G, C8orf82, C9, CA5A, CACFD1, CAD, CAMKK2, CAPN1, CAPNS1, CARD16, CARD6, CASC15, CASP1, CASP4, CASP6 (PMID 29154799)
- CAV1, CAV2, CCDC150, CCDC9B, CCL16, CCL4, CCNDBP1, CCNL2, CD109, CD151, CD163, CD248, CD59, CDC25B, CDC42BPB, CDC42EP1, CDC42EP4, CDH13, CDH6, CDHR5, CDK10, CDK4, CEBPA, CFAP73, CFB, CFH, CFHR2, CFHR5, CFI, CFL1, CGNL1, CHCHD5, CHRAC1, CHST13, CHST14, CHST7, CHTF8, CISH, CIZ1, CLCC1, CLCF1, CLK2, CMPK1, CMTM3, CNGA1, CNP, CNPPD1, COL16A1, COL18A1, COL1A2, COL3A1, COL4A1, COL5A1, COL5A2, COL6A3, COMT, COPZ2, COX7A1, CPB2, CPEB2, CPN1, CPN2, CPNE2, CPPED1, CRIM1, CRP, CRYAA, CRYL1, CRYZ, CTCF, CTDSP1, CTSD, CTSF, CTSS, CUL7, CX3CL1, CXCL1, CXCL10, CXCL2, CXCL6, CXCL9, CYP20A1, CYP27A1, CYP2C19, CYP2C9, CYP2E1, CYP3A4, CYP3A5, CYP3A7, CYP7A1, CYP8B1, DAB2, DACT1, DAG1, DAO, DAXX, DBH-AS1, DBN1, DBNDD1, DCDC2, DCN, DCPS, DECR2, DENND2B, DENND2D, DEPP1, DERL3, DGCR5, DHRS3, DMGDH, DMTN, DNAAF1, DNAJB12, DNAJC17, DNAJC22, DNLZ, DNM1, DOK5, DOK7, DPP3, DPYS, DROSHA, DSC2, DSP, DTX2P1-UPK3BP1-PMS2P11, DTX3L, DTX4, DUSP22, DUSP3, DYSF, ECM2, EFNA1, EHD2, ELF3, ELMO1, ELMO3, ELP6, EMC10, EMID1, ENDOG, EOGT, EPCAM, EPS8L3, EPSTI1, ERAP2, ERGIC3, ERLN, ESYT1, EVA1A, EXOC3L4 (PMID 29154799)
- EXPH5, F11, F12, F13B, F7, F9, FAAH, FAM111A, RTL8C, FAM13C, FAM193B, FAM20A, FAM229A, RIPOR1, SACK1H, FANCC, FAT1, FBLIM1, FBXL18, FBXL6, FBXO6, FCER1G, FETUB, FGF1, FGL1, FILIP1L, FIS1, FLII, FLNA, FMO1, FMO5, FN1, FRAT1, FSTL1, FTCD, FURIN, FXYD1, G0S2, G6PC3, GALK1, GATD1, GBP3, GCK, GFUS, GGTLC1, GHR, GIMAP2, GIMAP7, GJA1, GJB1, GLIPR2, GLUD1, GLYATL1, GLYCTK, GNG11, GPD1, GPNMB, GPX2, GREM1, GSDMD, GSTA3, GYPC, GYS1, H1-2, H19, H2BC7, H2BC9, H3-3B, H6PD, HABP2, HACD1, HAL, HAMP, HAO1, HBB, HECTD3, HERC6, HEXIM1, HGFAC, HHEX, HIGD2A, HJV, HMGB3P1, HNF1A, HNF1B, HNMT, HNRNPAB, HNRNPUL1, HP, HPD, HPN, HPR, HPS6, HPX, HRG, HSD17B6, HSD3B7, HSPB8, HYAL1, HYAL2, HYLS1, ICA1, ICAM3, ID2, ID3, IDH3G, IFI16, IFI27, IFI30, IFI35, IFIT2, IFIT3, IFT80, IGFALS, IGFBP4, IGFBP7, IGKC, IKBKB, IL1R1, IL33R, IL27RA, IL32, INHBE, IP6K3, IQGAP1, ISM1, ITGA3, ITGA5, ITIH1, ITIH2, ITIH3, ITIH4, ITPR2, ITSN1, JAML, JAZF1, JUP, KANK1, KANK2, KCTD1, KDM4A, KDM5D, KIAA0586, KIF12, KIF1C, KIF22, KLF13, KLHDC7A, KLKB1, KMO (PMID 29154799)
- KNG1, KPTN, KRT7, KRT81, LACTB2, LAD1, LAMA5, LAMB2, LAMC2, LAPTM5, LASP1, LBH, LBP, LCAT, LCMT2, LDB1, LDLRAD4, LEAP2, LECT2, LEFTY1, LGALS4, LIF, LILRB3, LIMS2, LINC00844, LINC00957, LINC01107, LINC01503, LMNA, LONRF3, LOXL1, LOXL4, LPCAT1, LPXN, LRFN4, LRG1, LRMDA, LRP3, LRRC32, LRRN2, LTB, LTBP2, LY96, LYRM1, LYZ, MAGED1, MAMLD1, MAP3K7CL, MAPK13, MAPK1IP1L, MARCKSL1, MARVELD3, MASP1, MASP2, MAST4, MBL2, MCCC2, MCRIP1, MCRS1, MDFI, MED22, MEGF6, MEX3D, MGAM, MGP, MGRN1, MIA2, MICALL2, MINDY1, MIR106B, MIR1181, MIR1208, MIR1260A, MIR1260B, MIR1299, MIR145, MIR151A, MIR185, MIR18A, MIR193A, MIR19A, MIR200B, MIR21, MIR3665, MIR373, MIR3907, MIR4257, MIR4286, MIR4322, MIR455, MIR483, MIR770, MIR99B, MLIP, MLKL, MLXIPL, MMACHC, MMP14, MMP2, MOB3A, MR1, MRGPRF, MRPL49, MRPL54, MSN, MSRA, MST1, MST1L, MST1R, MTCH2, MTCL1, MTMR11, MVD, MVP, MX1, MXRA8, MYL7, MYO15B, MYO1C, MYOF, MYOM1, MYRIP, EEF1AKMT1, NAA80, NABP1, NACC2, NADSYN1, NAGLU, NAT8B, NCF2, NUCLEOLIN, NCS1, NCSTN, NDUFB10, NDUFB2, NEIL1, NEK8, NEU4, NFKB1, NGEF, NIBAN2, NINJ1, NINJ2, NIPSNAP3A, NIT2, NME6, NMI, NOL12, NOXA1, NPB (PMID 29154799)
- NPPB, NPTXR, NR1H2, NR1H4, NRBP2, NRXN3, NSUN4, NUAK1, NUDT14, OAS3, OGFOD3, OLFML3, ONECUT1, OPA3, OPLAH, ORM2, OTC, OVGP1, OXTR, PAH, PALM3, PALMD, PARP3, PARP9, PCBP4, PCDH9, PCLAF, PCYT2, PDGFRB, PDIA5, PDZK1IP1, PET100, PFAS, PFKL, PGBD3, PGGHG, PGLYRP2, PHLDA3, PHYH, PIEZO2, PIGW, PIGZ, PIK3AP1, PIK3C2G, PIK3IP1, PILRB, PIPOX, PKLR, PKN3, PLA2G12B, PLA2G4C, PLAAT2, PLAAT4, PLBD1, PLEKHA4, PLG, PLIN1, PLK2, PLP2, PLXNA3, PLXNB1, PLXNB2, PMEPA1, PML, PNKD, PNKP, PNMA1, PNPLA3, POGLUT3, PON1, PLPP3, PPDPF, PPIA, PPP1R13L, PPP1R3C, PPP2R1A, PRAP1, PRDM12, PRICKLE2, PROC, PROS1, PROX1, PROZ, PRR15L, PRXL2B, PRXL2C, PSG4, PSG9, PSMB10, PSMG3-AS1, PTGDS, PTMS, PTPA, PTPN23, PTPN6, PTPN9, PWWP3B, PXDN, PXN-AS1, PYROXD2, PZP, RAB11B-AS1, RAB27B, RAB40B, RABGGTA, RABIF, RAMP1, RASGRP3, RASSF3, RBM15B, RBM4B, RBP5, RBPMS, RCCD1, RDH16, REEP5, RGS4, RIGI, RILP, RIN2, RNASE1, RNASE4, RNASEH2A, RNF207, RNF34, RNH1, RNPEP, RORC, RPS6KA4, RRAS2, RSRP1, RTKN, RTL6, RTP4, RWDD2B, S100A11, S100A16, S100A3, SARS2, SAYSD1, SBSPON, SCO2, SCRN1, SCTR, SEC16B, SERPINA10, SERPINA7, SERPINB8, SERPINC1, SERPIND1 (PMID 29154799)
- SERPINF2, SERTAD1, SETMAR, SGK1, SGSH, SGSM2, SHISA5, SHMT1, SHROOM1, SIGIRR, SKAP1, SLC10A1, SLC12A2, SLC12A8, SLC17A1, SLC17A2, SLC17A4, SLC17A5, SLC18B1, SLC22A1, SLC22A7, SLC22A9, SLC23A1, SLC25A1, SLC25A10, SLC25A18, SLC25A45, SLC28A1, SLC29A3, SLC2A2, SLC2A4RG, SLC2A6, SLC35C1, SLC37A1, SLC37A4, SLC38A3, SLC39A4, SLC39A5, SLC44A3, SLC51A, SLC5A9, SLC66A1, SLC67A1-AS, SLC75A1, SLC7A6, SLC7A7, SLC7A9, SLCO1B1, SLCO1B3, SLCO3A1, SMAD5-AS1, SMARCAD1, SMC4, SMIM32, SNCG, SNORC, SNORD104, SNUPN, SOCS2, SPATA20, SPNS2, SPOCK1, SPOP, SPR, SPRYD3, SPSB1, SPTAN1, SQOR, SREBF1, SRGN, SRRT, SRSF2, ST14, ST6GAL1, ST7, STAT5A, STAT6, STK11IP, STOM, STS, SUGCT, SULT1B1, SULT1C2, SULT1C4, SUN2, SYCE1L, SYPL1, TAC3, TAGLN2, TAPBPL, TBC1D2B, TBC1D9B, TCEA3, TCF25, TCIRG1, TCN2, TEAD3, TENM2, TFR2, TGFB1I1, TGFB3, THBS2, THRSP, THTPA, TIMP2, TLCD1, TLN1, TLR1, TLR3, TM4SF4, TMBIM4, TMEM139, TMEM143, TMEM150A, TMEM156, TMEM176A, TMEM187, TMEM217, TMEM220, TMEM37, TMEM45B, TMEM53, TMEM80, TMEM98, TMPRSS6, TMSB10, TNFAIP2, TNFRSF1A, TNFSF10, TNFSF11, TNFSF12, CNOT12, TNNT2, TNS1, TNS2, TOMM40L, TOP1MT, TP53I3, TP53INP1, TP53INP2, TP53TG1, TPGS1, TPM2, TRAM1, TRIM21, TRIM47, TRIM65, TRIOBP, TRIP6, TSPAN14 (PMID 29154799)
- TSPAN6, TSPAN8, TSPO, TTC38, TTC39A, TTPA, TUBA1A, TUBA1C, TUBB3, TUBB4B, TUSC1, TXLNA, TXNRD2, TYROBP, UBA7, UBD, UBE2Q2, UCA1, UGT2A3, UGT2B15, UGT2B17, ULK3, UNC45A, UNC5CL, URGCP, UROD, USF2, USP5, VAMP5, VAMP8, VARS2, VASN, VASP, VEGFC, VNN3P, VPS36, VPS51, VSTM2L, VTN, VWCE, WASF2, WDR72, WFDC1, WTIP, XBP1, XIST, XPNPEP2, YAP1, YDJC, YIPF3, YWHAH, YWHAZ, ZBED1, ZBED10P, ZC3H12A, ZC3H4, ZC3H7B, ZFAND2B, ZFAT, ZFP36, ZFYVE21, ZGPAT, ZMAT3, ZMIZ1, ZNF469, ZNF524, ZNF582, ZNF69, ZNF76, ZNF786, ZNFX1, ZYX (PMID 29154799)
- ABCC4, ACTA1, ADAM1A, AFDN, AIF1L, ALMS1, ALPK1, ANGPT1, ANGPTL2, ANO5, ANP32A, ANP32E, ANPEP, ANXA3, ANXA4, AP3M1, APCDD1, APPBP2, ARHGEF10L, ARHGEF26, ARHGEF39, ARHGEF6, ARID1B, ARL9, ARMCX5, ARSB, AUNIP, BAHCC1, BBS9, BCAS3, BCL6B, BEGAIN, BRIP1, BST2, C1orf216, C3orf62, C5, C8orf34-AS1, CASP8AP2, CCDC149, CCDC160, CCDC18, CCSAP, CCT6A3P, CDCA3, CDK2AP1, CDT1, CECR2, CELF5, CELSR1, CENPL, CHST6, CITED1, CMTM4, CNPY3, CNRIP1, CNTNAP1, CNTNAP3B, CNTNAP3P2, COL26A1, COL2A1, COL4A2, COL9A3, COMMD7, CPSF7, CRAMP1, CUX1, CYREN, DCAF1, DCAF5, DEK, DENND4C, DESI2, DIO3, DIP2C, DLEU2, DLX6, DMKN, DNAH12, DSN1, DSTN, DYNC2H1, DZIP1, E2F2, EEF2K, EGR4, EMP1, ENTPD5, ERBB3, ERCC4, ERI1, ERP27, ESCO2, ESS2, EVC, EVC2, FAM149A, FAM171A1, FAM193A, FAM227B, SACK1B, FANCD2, FAS, FBLN7, FBXO17, FBXO3, FGFR2, FIGN, FKBP10, FOS, FOSL2, FOXA3, FOXF1, FOXM1, FOXP1, FZD10, GABPB2, GAL3ST3, GLDN, GLIDR, GPATCH8, GPR150, GPR161, GPR180, GPR63, GRIA1, GRIK5, GSS, GTSE1, HAPLN1, HAUS5, HAUS8, HDAC8, HFM1, HHAT, HIP1, HIRIP3, HMCN1, HMGB1, HMGB1P4, HNRNPD, HOMER3, HP1BP3, HSBP1L1, HUNK, IGF2BP1, IGFBP5, IGSF5, INPP5D, IQGAP3 (PMID 28001369)
- IRF9, ITCH, ITPRIP, JUNB, KCNN3, KDM3B, KIF11, KIF14, KIF18A, KIF4A, KIR3DX1, KLF8, KLHL13, KLK8, KMT2D, KRTCAP3, L1TD1, LARP4, LATS1, LIMK2, LIN52, LINC00491, LINC00648, LINC00944, LINC01000, LINC01896, LINC02076, LINC03124, LINGO1, LMO4, LOXL3, LRATD1, LRRC37B, LRRTM4, LYRM2, LZTS2, MAGOHB, MAML2, MAP1LC3C, MAP3K11, MAP3K20, MARCHF5, MARK1, MAU2, MBD1, MBNL2, MCM4, MCM6, MCM9, MDM2, MED16, MED24, MEOX1, METTL2B, METTL9, MGAT3, MIDEAS, MIEF2, MIS12, MKI67, MN1, MNT, MOB3B, MSX1, MTCL2, MTMR4, MUC15, MYBL2, MZT2B, NAE1, NASP, NBPF3, NCAPD2, NDUFA6, NEIL3, NEXN, NISCH, NKAIN1, NLRX1, NNT-AS1, NOL4L, NPAS4, NPRL3, NR4A3, NRF1, NRP1, NUDT3, NUSAP1, NYNRIN, OBSL1, OLFM3, OSTM1, PALS1, PAPPA, PARP10, PAX3, PCDH11Y, PCDHB5, PDGFA, PGLS, PHC3, PHF12, PHKA1, PHLPP1, PIERCE2, PIK3C2B, PINLYP, PITPNC1, PKNOX2, PLCB1, PLEKHG4B, PLEKHO1, PMS2CL, POFUT3, POFUT4, POLH, POMT1, POU6F2-AS2, PPM1L, PPP1R26-AS1, PRDM10, PRMT8, PRR11, PRR12, PSMB8, PSPH, PTEN, PTN, PTPRO, QPRT, RAB25, RAB27A, RAD51AP1, RASL10B, RASSF2, RBL1, RBM18, RBM41, REL, REM2, RFC3, RGS20, RIC8B, RNF125, RNF175, RNF7, ROR2, RPL13A, RSBN1L, SCAF8 (PMID 28001369)
- SCD5, SDC1, SDC3, SEMA5B, SENP1, SETBP1, SETD1B, SETD2, SFMBT1, SGO1, SHC3, SHCBP1, SHISA6, SIMC1, SKA2, SKIL, SLC16A2, SLC16A9, SLC35D1, SLC38A1, SLC44A1, SLC6A11, SLC6A15, SMAD6, SMARCA4, SMARCC2, PPP4R3B, SMG1P5, SMG9, SNX21, SOBP, SOHLH2, SOX15, SOX5, SRGAP3, SS18L1, STAP2, STIMATE-MUSTN1, STK36, STOX2, STRN, STYXL2, SUSD6, SUV39H2, SYCP2L, SYNDIG1, SYNE4, TAF6L, FASTKD4, TCAF1, TCF12, TCFL5, TEP1, TFAP2A, THBS3, THEM4, TICRR, TIRAP, TLE3, TMED7-TICAM2, FAABTP, TMEM221, TMEM35A, TMEM39B, TNC, TNFRSF10A, TNRC18, TNS3, TOB1, TONSL, TOR1A, TOR4A, TP53, TRAF5, TSHZ2, TSPYL3, TSTD2, TUBD1, TYMS, UBAP1, USP30, USP7, UST, VENTX, VGLL1, VSIG10, WDR20, WHR1, XKR6, ZBTB47, ZC3H7A, ZFP69, ZFR2, ZHX1, ZMYM5, ZNF10, ZNF101, ZNF107, ZNF112, ZNF124, ZNF137P, ZNF14, ZNF155, ZNF180, ZNF224, ZNF234, ZNF264, ZNF319, ZNF337, ZNF37BP, ZNF385C, ZNF394, ZNF420, ZNF439, ZNF443, ZNF45, ZNF473, ZNF48, ZNF493, ZNF497, ZNF512B, ZNF571, ZNF585B, ZNF592, ZNF596, ZNF599, ZNF605, ZNF613, ZNF623, ZNF626, ZNF629, ZNF681, ZNF684, ZNF713, ZNF718, ZNF721, ZNF764, ZNF77, ZNF775, ZNF782, ZNF792, ZNF793, ZNF829, ZNF844, ZNF850, ZNF879, ZSCAN16, ZSWIM3 (PMID 28001369)
- ABHD6, ADAMTS16-DT, ADAMTS18, AFF4, AGO1, AIG1, ALDH5A1, ALDH6A1, ALMS1-IT1, AMY2B, ASH1L-AS1, ATP6AP1L, B3GNT8, BACH2, BAIAP2-DT, BARHL1, BEND7, BICD1, BLACAT1, C1orf56, C21orf58, C2orf92, CABS1, CAHM, CALB1, CAMK1D, CASTOR3P, CCDC146, CCDC180, CCDC18-AS1, CCDC80, CCHCR1, CCK, CCNY, CD82, CDHR1, CDK14, CHASERR, CHDH, CLDN1, CLIP3, CLVS1, COL4A3, CPT1B, CRTAP, CSNK1E, DAPK2, DCLK2, DEPDC4, DHRS12, DHX15, DNASE1, DOCK3, DOT1L, DRC9, DTYMK, EEF1AKMT2, EIF3M, ENO3, ENTPD3-AS1, ERBB4, ERCC1, ERF, ERMN, FABP6, FAM107A, TIMCC, FAM27C, FGF13-AS1, FHIP2B, FSBP, GFOD3P, GLIS2, GLT1D1, GPR153, GRIK3, GRINA, GRM3, GSK3B, GTPBP1, HDAC4, HGSNAT, HMGN3-AS1, HNRNPH1, HOMER2, HSD17B12, IFT57, INMT, INTS6-AS1, ITFG2, ITGB5, JAG1, JAK3, JPT2, ANOS1, KCNC3, KCNJ4, KDM4B, KDM4D, KDM6B, KDM8, KIF3C, KLC1, LIN7A, LINC00630, LINC00664, LINC00665, LINC00847, LINC00997, LINC01089, LIPE-AS1, LLGL2, LRPAP1, LRRC37BP1, LRRC55, LRRC70, LY6S-AS1, MAEL, MAILR, MAP3K12, MAP4, MAVS, MEAF6, MIGA1, MINDY2, MLLT6, MRTFA, MSANTD4, MTHFSD, MYOZ1, MZT1, N4BP1, N4BP3, NAA30, NANOS1, NCK1, NEBL, NECTIN2, NEO1, NIFK-AS1, NR2C2, NR2F1-AS1, NRG2, NSUN6, NUAK2, NUTF2, OLMALINC, OSER1-DT, OSGIN2, PANK4 (PMID 26272509)
- PARD6B, PAXIP1-DT, PBX3, PCDHA2, PCDHB14, PCDHB2, PCGF3, PDCD4-AS1, PEX13, PFKFB1, PGAP3, PIGL, PKD1P1, PLPP7, PLXDC2, PMF1-BGLAP, PNCK, PRDM11, PRELID3A, PSMA3-AS1, PTGR3, PTPRJ, PTPRN2, RAB18, RAD51-AS1, RASD1, RASSF8-AS1, RB1-DT, RBM26-AS1, RELB, RFPL2, RFPL3, RGS5, RNFT2, ROM1, RPS15, SCYL1, SEC14L2, SEC24B-AS1, SEC61A2, SEPTIN7P2, SERF1A, SERF2, SERPINB1, SESN3, SGPL1, SHC2, SHC4, SIK3, SIM2, SIPA1L3, SIX3-AS1, SKIDA1, SLC25A27, SLC25A4, SLC29A1, SLC67A2, SNHG14, SNHG33, SNIP1, SNTB2, SPATA18, SPATA6, SPOUT1, SRC, SRCIN1, ST3GAL3, STAT4, STN1, SUGP2, SYNGAP1, SYNPR-AS1, TADA2A, TAL2, TAPT1, TBC1D8, TEN1-CDK3, TENT5A, TIAM2, TM7SF2, TMEM121B, TMEM169, TMEM17, TMEM185B, TMEM225B, TMEM35B, TMEM8B, TMEM94, TMPO-AS1, TNFSF4, TOB1-AS1, TOM1L1, TPRA1, TRMT10B, TSPAN5, TTBK2, TTC28, TTC31, TTLL6, TUBGCP3, TUBGCP6, UBE2E1, WDR59, WEE2-AS1, WNT7B, ZBTB39, ZBTB4, ZDHHC9, ZFHX4-AS1, ZFP36L1, ZFP41, ZIC5, ZIK1, ZNF20, ZNF321P, ZNF416, ZNF470, ZNF501, ZNF514, ZNF528-AS1, ZNF579, ZNF628, ZNF709, ZNF747, ZNF789, ZNF837, ZSCAN16-AS1, ZSCAN23 (PMID 26272509)
- AASS, ABI3BP, ACER3, ACOT1, ACY1, ADPRH, AK9, AKAP1, AKIP1, ALDH1A2, ALG13, AP1S2, AP4S1, APOM, ARFGEF3, ARMH4, ASAP1, ASS1, ATF7, BCL11A, BEND4, C8orf44, CARS1, CCL2, CCN2, CEP135, CFAP263, CLN5, CTSC, CTSZ, CUZD1, CYB5R2, CYFIP1, DCAF8, DIDO1, DLGAP1, DNAJB9, EGR1, EGR2, EGR3, EIF3J-DT, EOLA2-DT, EXOC6B, EYA3, F8, FBP1, FBXL13, FBXL2, FILIP1, FLRT3, FRMD4A, FRS2, FRY, FUT8-AS1, GALNT12, GARNL3, GASK1A, GCNT4, GDPD2, GNG2, GPC4, GPR87, GPSM2, GRB14, GRIN2A, GSEC, GUCA1A, H1-3, HINT3, HRK, HSD17B14, IBA57, IL17RB, IMMP1L, INTS4, IRX5, JADE2, AJUBA, KHNYN, KIF21B, KIF28P, KLF12, KRTDAP, LPIN1, LRP12, LYPD1, MAP7, MAPDA, MB, MEDAG, MFGE8, MIR124-2HG, MKLN1, MLLT10, MYCN, KAT7, NCOA3, NFASC, NFE2L2, NRP2, NUP153, ORM1, OSBPL11, PAK3, PARVA, PCDH7, PCM1, PEF1, PHETA2, PIEZO1, PLP1, PLPP3, PM20D2, PON2, PRICKLE1, PRR14L, PSMD11, RAB22A, RAB30, RAB33A, RABGAP1L, RARRES2, RC3H2, REC8, RFESD, RRN3P2, RRP15, S1PR3, SERPINB3, SGMS2, SHROOM3, SLC2A10, SLC4A8, SLC6A10PB, SLC9A3-OT1, SLCO1A2, SNHG29, SNRPN, SNTB1, SORBS2, SORCS1, SORL1, SOX2-OT, ST20-AS1, SYNCRIP, TAF8, TAPBP, TBL1X, TGFB2, TGFBI (PMID 24935251)
- THBS1, THSD7A, TIMP3, TMEM131L, TMEM254, TMTC2, TP53BP1, TPM1, TRBC1, TRIL, UBXN8, UCP2, UGP2, UPF3A, USP2, USP44, VIL1, VPS50, VRTN, VSIG1, WDR26, ZBTB2, ZBTB24, ZC3H12B, ZFP36L2, ZFTA, ZIC1, ZNF407 (PMID 24935251)
- A2M-AS1, ADAM23, ADAMTS20, ADCY10P1, ADGRV1, AEBP2, AGAP4, AJUBA, AOX1, ARAP2, ARHGAP44, AXL, B4GALT4, BCOR, BGLAP, C1QTNF12, CA4, CACHD1, CALD1, CAPS2, CCZ1B, CD99L2, CDH9, CFAP210, CMTM5, CNOT3, CNTNAP2, CRB2, DAB1, DAZL, DHX57, DMAC2L, DOP1A, DPP7, DST, EFHC1, EMSY, ERLEC1P1, FAM135A, FAM174B, FARP1, FBXL17, FRZB, FYB2, GADD45G, GALNT10, GALP, GNAS-AS1, GOSR2, GPLD1, GPR143, GPR19, GPRC5B, GRIA3, GTF2H2B, GUSBP3, H2BC5, HDAC9, HESX1, IGFBP3, IGSF21, ILDR2, SNHG14, JAKMIP2-AS1, KCNH5, L3MBTL1, LINC00663, LIX1, LMO1, LPAR4, LRATD2, LRP2, LRRN1, LSAMP, MACF1, MAP6, MEIOB, MID1, MIR101-1, MORF4L2-AS1, MRTFB, MSS51, MT1M, MTHFD2L, N4BP2L2, NCAN, NR2F2-AS1, NSD1, NTF3, NXPH3, OLA1, OPN1SW, PABIR3, PAPLN, PARD6G-AS1, PCDH17, PCDHB6, PCNX1, PDE10A, PDLIM7, PHACTR4, PKD1L2, PPP5D1P, PRND, PRR5L, PRRT2, RAD52, RANBP17, RAP1GDS1, RFX4, RGMB, RIMKLB, RNF157-AS1, RPP30, SDCBP2-AS1, SENP8, SFPQ, SGK2, SLAIN2, SLC13A3, SLC1A2, SLC25A21, SLC35E2A, SLC35G1, SMAD2, SOCS3, SOX6, SP5, SPON1, ST7L, SUZ12, THAP2, THUMPD3-AS1, TMC7, TMEM161B-DT, TMEM178A, TMEM218, TNFRSF19, TRIM32, TRIM8, TRPC4, TRPM8, TRPV1, TSPOAP1-AS1, TTC23L, TVP23A, VWDE, WDFY3, ZBTB10, ZFP69B (PMID 24383497)
- ZNF546, ZNF674-AS1 (PMID 24383497)
- ACAT2, ADSL, AIMP2, ANGEL2, ATIC, AUTS2, BEND3, BOP1, BRPF3, CBFA2T2, CBX2, CCT5, CDCA5, CELF1, CENPF, CENPV, CHD2, CLMP, CREBBP, CTPS1, DDX21, DDX39B, DKC1, EFS, EHMT2, EIF3CL, EIF3D, EIF4EBP1, EIF6, ELAVL1, ELOA, EMG1, FAIM, FANCL, FBRSL1, FIZ1, FNTA, FOXO3, FOXO3B, GNL3, GPATCH4, GRK5, GTF3C6, HDGF, HMG20A, IDH2, IPO4, IRAK1, IVNS1ABP, JADE1, KAT7, KBTBD2, KCTD15, KDM1A, KIF18B, KLHL42, KPNB1, MACROH2A1, MAP3K4, MEPCE, MEX3A, MFAP4, MLST8, MRPL15, MTHFD2, MVB12B, MYC, MYO19, NAA25, NCOA5, NDC80, NELFCD, NSD2, NUCKS1, PABPC4, PDSS1, PHF23, PLIN2, PNN, PPP1R8, PQBP1, PRDM15, RANBP1, RCC2, RFTN1, RPRD1A, RRM2, RSL1D1, SENP3, SEPHS1, SERPINF1, SF3B3, SHD, SIX3, SLC36A4, SMARCB1, SMARCC1, SNHG11, SQLE, SRP72, STAG3L3, SUMO2, SUMO2P1, SUMO3, TNPO3, TOP1, TRIP13, TRUB2, TXNDC15, UFC1, VDAC1, VDAC1P1, WDR12, WDR6, WDR74, ZBED3, ZC3H8, ZFAND5, ZNF300, ZNF33A, ZNF532, ZNF618 (PMID 19101580)
- ABCB11, ABCC2, ABCC3, ACACB, ACAD9, ACOX1, ACOX2, ACSL4, ACSL5, ACSM1, ACSM2A, ACSM2B, AGK, AGMAT, AKR1B1, ALB, ALDH1A1, ALDH3A1, ALG1, AMACR, AMN, ANGPTL4, APOA4, APOC2, ATP5F1B, ATP5MF, ATP5PF, MT-ATP6, MT-ATP8, BHMT2, CACNA1D, CEBPB, COG1, COQ9, MT-CO1, MT-CO2, MT-CO3, CPS1, CPT1A, CPT2, CRYM, CUBN, CYP1A2, CYP2C8, CYP2D6, CYP4A11, CYP4F3, MT-CYB, DARS2, DCAKD, DDX56, DGLUCY, DHRS1, DNAJC7, DNPEP, ECHDC2, EIF2B4, EPHX1, FABP4, FAH, FUBP3, FUCA2, GALE, GLDC, GSTA2, HAAO, HAO2, HMGCS2, IKBKG, IVD, LDLRAP1, LINC00842, LIPC, MFN2, MGLL, MIR4722, MIR7109, MRPS34, MTHFS, MT-ND1, MT-ND2, MT-ND3, MT-ND4, MT-ND4L, MT-ND5, MT-ND6, NFAT5, NPC1L1, NR1H3, NR1I2, OGDH, P4HB, PHB1, PISD, PPIF, PPP1CB, NR4A2, RNR2, RPRD1B, SAA4, SAMM50, SCARB1, SHPK, SLC25A20, SMAD3, SMAP1, SPTBN1, SULT2A1, TACO1, TM7SF3, TNFRSF21, TXNRD1, UGT1A10, UGT1A4, UGT1A6, UGT1A9, UGT2B7 (PMID 29501571)
- ABHD13, ADCYAP1, ATAD2, ATG5, ATL1, BTBD7, C11orf87, CAMK4, CARD8-AS1, CD93, CDK6, CENPC, CENPN, CINP, CKMT2-AS1, CLK1, CNTLN, DCLK1, DEPDC1B, DLGAP5, EDN3, ENSA, EPHA5, ETNK1, EWSR1, EXOSC3, FAM133B, FAR1, FAXC, FGFR1OP2, FNIP2, G3BP2, GLS, GPR75-ASB3, GUCY1A2, HAPSTR1, HCFC2, IPO11, JADE3, LARP1B, LHX9, LINC01004, LINC01102, MTUS1, NDUFAF6, NKAIN2, NR4A2, NUP160, OIP5, PANK2, PDZK1, PWAR5, RAB8B, RASAL2, RBBP8, RNF24, RPL22L1, SERPINE2, SHISA3, SMC6, SNHG1, SNORA72, SPC25, SRSF10, STARD4, STT3B, TF, TIMM8B, TMEFF2, TMEM135, TOMM70, TRA2B, TTC33, TTR, UHMK1, UTP15, VCAN, VIM, VLDLR, ZNF256, ZNF322P1, ZNF33B, ZNF813 (PMID 27188386)
- ACKR1, ACTA2, AKAP11, ANKK1, ANKRD13B, ANP32A-IT1, ATN1, B4GALNT1, BDP1, BRSK2, CCDC15, CCDC57, CELF6, CLDN11, ASAP3, DPF1, DUSP26, E4F1, ENC1, ERC2-IT1, FAM135B, FOXP4, FUT6, GFRA2, GIGYF1, GNL3L, H2AC12, H2AC20, HSDL2, KLC2, KLHDC8B, LIMD2, LIME1, LINC00310, LRRC49, MAP2K7, MAST1, MXD3, MXD4, MYO9B, NES, NLGN2, OLFM1, PAQR4, PBX1, PDE1A, PDE2A, PDE4C, PDXP, PDZD7, PGPEP1, PITPNM1, POLE3, PPP1R12C, PTPRD, PXN, RAI1, RGS12, SH3RF1, SSTR2, SSX5, TANC2, TBC1D16, UBE2G2, VHL, WNT2B, ZKSCAN1, ZNF488, ZNF664 (PMID 23527032)
- MIR1231, MIR1261, MIR1287, MIR1343, MIR192, MIR2861, MIR3185, MIR3187, MIR3591, MIR4486, MIR4634, MIR4640, MIR4649, MIR4651, MIR4665, MIR4668, MIR4674, MIR4687, MIR4689, MIR4690, MIR4695, MIR4706, MIR4737, MIR4741, MIR4750, MIR4758, MIR4784, MIR504, MIR508, MIR548Q, MIR6068, MIR6080, MIR611, MIR6132, MIR663B, MIR6722, MIR6741, MIR6746, MIR675, MIR6768, MIR6781, MIR6784, MIR6798, MIR6820, MIR6840, MIR6886, MIR6889, MIR7112 (PMID 39423997)
- ADNP, AKAP8, ASXL1, ATF1, ATF5, AURKA, BANP, BCLAF1, CHTOP, CNOT2, COQ7, CYTH2, EIF5, GABPB1, GEMIN4, GMEB2, KAT5, KEAP1, LUC7L2, MBD3, METTL18, MID1IP1, NFIC, NUP62, PATZ1, PCBP1, PCNT, PLK1, POLDIP3, PPAN, RBM5, RCC1, SMAGP, SP2, SREK1, SRRM2, SRSF7, TLK1, TMEM268, UBTF, USP22, ZBTB1, ZFP64, ZNF24, ZNF444, ZNF692 (PMID 22083351)
- ABCA11P, ADO, AMH, ARFRP1, BTN3A1, CCDC47, CCL22, CDPF1, CEP89, CHUK, DCTN1, DEDD2, FAM111A-DT, FAM114A1, GAL3ST4, HSD11B2, HYCC2, INSL3, KIFC1, LARGE2, LPGAT1, LRRC40, MED9, PAIP2B, PHF21A, PPP6C, PRDM1, PTTG1, RADX, RASSF7, RBM19, RBM45, RRN3, RUNDC3B, SEC24A, SHC1, SIPA1L2, SNAP25, SOX17, SOX9, TOM1L2, ZCCHC14, ZFYVE1, ZNF787 (PMID 37505509)
- ABHD5, CCND1, CEBPD, CP, CTHRC1, CYP19A1, DECR1, EBF1, EHHADH, EPS8L2, FSTL3, JAK2, NNMT, RGN, STEAP2 (PMID 25716160)
- ANAPC1, ANKDD1A, COPG2IT1, GFRA1, KLF3-AS1, LSM8, MAN2A2, NFE2L3, PRDM16-DT, PRKCA, SMIM7 (PMID 25192806)
- CCNA1, CCND3, CCNE1, CCNE2, CCNH, CDC25A, CDK2, CDK7, E2F4 (PMID 22580532)
- GAD1, GATA4, L1CAM, MAP2, MSGN1, OLIG3, SLC32A1, TBX6 (PMID 34742744)
- CXCL8, EREG, IL1A, IL1B, PTGS2, SLC7A11, TNFAIP6 (PMID 32816093)
- CYP11A1, CYP17A1, CYP21A2, HMGCR, HSD17B1, HSD3B2, STAR (PMID 19566492)
- BRCA1, CHEK1, HUS1, RAD51, TOP2A (PMID 20585447)
- EYA1, FOXC2, MESP2, TCF15, UNCX (PMID 31711903)
- BHLHE40, BNIP3, KIF20B, VEGFA (PMID 19949822)
- CHRNA7, NRXN1, NTRK1 (PMID 37210002)
- LPO, MTOR, SLC6A4 (PMID 34748853)
- ANGPTL3, PPARGC1A (PMID 27089845)
- CLDN2, MUC1 (PMID 30008028)
- HDAC2, HDAC7 (PMID 24200999)
- NUPR1, TAGLN (PMID 17175557)
- OTX2, PAX6 (PMID 22723015)
- ANXA2P2 (PMID 38447685)
- BIRC5 (PMID 30481203)
- CALR (PMID 32623605)
- CLDN20 (PMID 26705709)
- COL1A1 (PMID 27235791)
- GPR183 (PMID 33770205)
- NEFM (PMID 19766605)
- POU5F1 (PMID 29775723)
- SLC19A1 (PMID 39237058)
- TACR1 (PMID 12807426)

The compound results in increased methylation of gene:
- A1BG, A1BG-AS1, A2M-AS1, A4GALT, AACSP1, AAMP, AANAT, AARS2, AATBC, ABCA12, ABCA2, ABCA7, ABCB8, ABCB9, ABCC8, ABHD12, ABHD15, ABHD16B, ABHD17A, ABHD8, ABLIM2, ABR, ABT1, ACAP3, ACCSL, ACE, ACHE, ACKR5, ACP4, ACP6, ACR, ACSF3, ACSL4, ACTA1, ACTB, ACTL10, ACTL6B, ACTL7A, ACTL7B, ACTL8, ACTL9, ACTMAP, ACTN1, ACTRT1, ACTRT2, ACVRL1, ACY3, ACYP2, ADAD1, ADAD2, ADAM11, ADAM12, ADAM15, ADAM19, ADAM33, ADAM8, ADAMTS10, ADAMTS14, ADAMTS17, ADAMTS2, ADAMTS4, ADAMTSL1, ADAMTSL2, ADAMTSL4, ADAP1, ADARB1, ADARB2, ADAT3, ADCK2, ADCY3, ADCY4, ADCY5, ADCY6, ADCY7, ADD3, ADGRA1, ADGRA2, ADGRB1, ADGRD1, ADI1, ADIRF, ADISSP, ADM, ADM2, ADM5, ADORA2B, ADPRHL1, ADPRS, ADRA1D, ADRA2A, ADRA2B, ADRA2C, ADRB1, ADRM1, ADSS1, AEBP2, AFAP1-AS1, AFF4, AFMID, AGAP1, AGAP3, AGPAT3, AGRN, AHCTF1, AHCYL2, AHNAK2, AIF1L, AIFM1, AIFM3, AIP, AIRE, AIRIM, AJAP1, AJM1, AK4, AK8, AKAP12, AKAP17A, AKR1E2, AKT1, AKT1S1, ALAS1, ALDH16A1, ALDH1A2, ALDH1L1, ALDH3B1, ALDH3B2, ALDOA, ALG12, ALKBH3, ALKBH4, ALKBH7, ALOX12B, ALOX15, ALOX5, ALPG, ALPI, ALPK2, ALPP, ALS2CL, ALYREF, AMDHD2, AMER2, AMFR, AMH, AMIGO1, AMIGO3, AMMECR1, AMN, AMPD2 (PMID 29154799)
- AMPD3, AMZ1, ANAPC2, ANGPT2, ANGPTL6, ANKDD1A, ANKLE1, ANKLE2, ANKMY1, ANKRD10, ANKRD11, ANKRD13B, ANKRD13D, ANKRD16, ANKRD18A, ANKRD18DP, ANKRD19P, ANKRD2, ANKRD20A1, ANKRD20A11P, ANKRD20A2P, ANKRD20A3P, ANKRD20A4P, ANKRD20A5P, ANKRD20A8P, ANKRD20A9P, ANKRD23, ANKRD24, ANKRD26P1, ANKRD26P3, ANKRD30A, ANKRD30BL, ANKRD30BP2, ANKRD33, ANKRD33B, ANKRD36BP2, ANKRD65, ANKRD9, ANKS3, ANKS6, ANO1, ANO7, ANO8, ANO9, ANP32A, ANP32B, ANTKMT, ANTXRL, ANXA8, ANXA8L1, AP1G2, AP2A2, AP3B2, AP3S2, AP5B1, APC2, APLNR, APOA4, APOBEC3A, APOBEC3B, APOBEC3D, APOBEC3G, APOBEC3H, APOBR, APOD, APOF, APOOL, AQP12A, AQP12B, AQP2, AQP4, AQP4-AS1, AQP5, AQP7, ARAF, ARAP1, ARC, ARF6, ARFGAP1, ARFRP1, ARHGAP22, ARHGAP27, ARHGAP27P1, ARHGAP30, ARHGAP33, ARHGAP39, ARHGAP4, ARHGAP45, ARHGDIG, ARHGEF1, ARHGEF10, ARHGEF16, ARHGEF17, ARHGEF19, ARHGEF25, ARHGEF33, ARID1A, ARID3A, ARID3C, ARID5A, ARIH1, ARL10, ARL16, ARL4C, ARL6IP4, ARMC5, ARMCX2, ARMCX5, ARPC1B, ARPC2, ARRDC1, ARRDC1-AS1, ARRDC2, ARSA, ART5, ARVCF, ARX, ASAP1, ASAP2, ASAP3, ASB10, ASB16, ASB18, ASB2, ASB3, ASB6, ASCL2, ASIC3, ASIC4, ASMT, ASMTL-AS1, ASPA, ASPDH, ASPG, ASPHD1, ASPHD2, ASPRV1, ASPSCR1, ASTN2, ASZ1, ATAD3A, ATAD3B, ATAD3C, ATF7, ATG2A, ATG2B, ATG4B, ATG9A, ATG9B, ATL3 (PMID 29154799)
- ATOH8, ATOSB, ATP11AUN, ATP12A, ATP13A1, ATP13A2, ATP1B1, ATP1B3, ATP2A1, ATP2A2, ATP2A3, ATP2B2, ATP2B3, ATP4A, ATP4B, ATP5F1D, ATP5IF1, ATP5ME, ATP5MF, ATP5MGL, ATP6AP1, ATP6AP1L, ATP6V0E2, ATP7A, ATP8B3, ATRIP, ATXN2, ATXN2L, ATXN7L2, ATXN7L3, AURKAIP1, AURKC, AUTS2, AVP, AVPR1B, AVPR2, AXIN1, AZU1, B3GALT4, B3GALT5, B3GALT6, B3GAT1, B3GAT3, B3GNT6, B3GNT7, B3GNT8, B3GNT9, B4GALNT2, B4GALT5, BACC1, BACH2, BAGE, BAGE2, BAGE3, BAGE4, BAGE5, BAHCC1, BAIAP2, BAIAP2-DT, BAIAP2L2, BAIAP3, BAMBI, BAP1, BATF2, BAX, BAZ1A, BCAP31, BCAR1, BCKDK, BCL11B, BCL2L12, BCL2L2, BCL3, BCL7A, BCL7C, BCL9L, BCO1, BCOR, BCORL1, BCYRN1, BDKRB2, BEGAIN, BEND3, BEND3P3, BEND7, BET1L, BEX2, BEX3, BEX4, BGN, BHLHA15, BHLHA9, BHLHE22, BHLHE23, BICD2, BICDL2, BICRA, BIN1, BIN3, BIN3-IT1, BIRC5, BIRC7, BIRC8, BMP1, BMP6, BMS1P20, BMS1P4, BNIP3, BOK, BOLA2, BOLA2B, BOLL, BOP1, BORCS8-MEF2B, BPESC1, BPHL, BPIFB4, BRAT1, BRCA1, BRD3, BRF1, BRICD5, BRSK1, BRSK2, BSG, BST2, BTBD16, BTBD17, BTBD18, BTBD2, C10orf105, C10orf55, C10orf71, C10orf95, C11orf21, C11orf68, C11orf86, C12orf76, C14orf180, PRMT2IP, C15orf62, C16orf54, CLMB, C16orf82, C16orf89, C16orf90, C16orf96, C17orf107, PGBDF, IL40 (PMID 29154799)

Compound: Valproic Acid (MeSH D014635)
